EC 6.1.1.20: phenylalanine-tRNA ligase (BRENDA) (part 3 of 9)
Reaction: ATP + L-phenylalanine + tRNAPhe = AMP + diphosphate + L-phenylalanyl-tRNAPhe

Substrates and products (continued):
- ATP + L-phenylalanine + tRNAPhe -> AMP + diphosphate + L-phenylalanyl-tRNAPhe; further papers [Plateau 1981, Gabius 1982a, Brevet 1982, Gabius 1982b, Gabius 1982c, Gabius 1983a, Gabius 1983b, Goerlich 1984, Ducruix 1983, Rauhut 1985b, Khodyreva 1985, Rauhut 1986a, Konrad 1977, Pohlmann 2004, Finarov 2009, Montgomery 2009, Yadavalli 2009, Finarov 2010, Rauhut 1986b]
- ATP + L-phenylalanine + tRNAPhe -> AMP + diphosphate + L-phenylalanyl-tRNAPhe (100% activity); Homo sapiens [Moor 2011]
- ATP + L-phenylalanine + tRNAPhe -> AMP + diphosphate + L-phenylalanyl-tRNAPhe (a two-step reaction, tRNAPhe substrate from Escherichia coli and Saccharomyces cerevisiae, the enzyme contains the dispensable B2 RNA-binding domain that contributes to the post-transfer editing of noncognate aminoacyl-tRNA, the B2 domain does not enhance tRNA folding, overview); Escherichia coli, Escherichia coli NP37 [Roy 2006]
- ATP + L-phenylalanine + tRNAPhe -> AMP + diphosphate + L-phenylalanyl-tRNAPhe (activity is restricted to endogenous tRNA, highly specific for L-phenylalanine); Saccharolobus solfataricus [Lombardo 2002]
- ATP + L-phenylalanine + tRNAPhe -> AMP + diphosphate + L-phenylalanyl-tRNAPhe (activity with mutant yeast tRNAPhe transcripts); Homo sapiens [Nazarenko 1992]
- ATP + L-phenylalanine + tRNAPhe -> AMP + diphosphate + L-phenylalanyl-tRNAPhe (aminoacylates native yeast tRNAPhe); Homo sapiens [Nazarenko 1992]
- ATP + L-phenylalanine + tRNAPhe -> AMP + diphosphate + L-phenylalanyl-tRNAPhe (can incorporate more than one molecule of Phe into tRNAPhe. The hyperaminoacylated tRNAPhe is the bis-2',3'-O-phenylalanyl-tRNAPhe); Thermus thermophilus [Stepanov 1992]
- ATP + L-phenylalanine + tRNAPhe -> AMP + diphosphate + L-phenylalanyl-tRNAPhe (charging of cognate amino acid); Homo sapiens [Levin 2007]
- ATP + L-phenylalanine + tRNAPhe -> AMP + diphosphate + L-phenylalanyl-tRNAPhe (charging of cognate amino acid, conformational changes in tRNAPhe and the catalytic domain are induced by the PheOH-AMP or AMP binding, acceptor arm binding and recognition); Thermus thermophilus [Moor 2006]
- ATP + L-phenylalanine + tRNAPhe -> AMP + diphosphate + L-phenylalanyl-tRNAPhe (cognate amino acid charging onto tRNAPheUUU and tRNAPheUUC); Escherichia coli [Ling 2007]
- ATP + L-phenylalanine + tRNAPhe -> AMP + diphosphate + L-phenylalanyl-tRNAPhe (discrimination between phenylalanine and 18 other naturally occuring amino acids, discrimination factors); Saccharomyces cerevisiae [Freist 1996]
- ATP + L-phenylalanine + tRNAPhe -> AMP + diphosphate + L-phenylalanyl-tRNAPhe (editing mechanism of noncognate aminoacyl-tRNA involving domains B3 and B4 and residues Leu202, Ser211, Asp234, and Thr236, overview); Pyrococcus horikoshii [Sasaki 2006]
- ATP + L-phenylalanine + tRNAPhe -> AMP + diphosphate + L-phenylalanyl-tRNAPhe (effect of nucleotide replacement in tRNAPhe on positioning of the acceptor end in the complex with phenylalanine-tRNA synthetase); Thermus thermophilus [Vasil'eva 2004]
- ATP + L-phenylalanine + tRNAPhe -> AMP + diphosphate + L-phenylalanyl-tRNAPhe (five major recognition nucleotides: G20, G34, A35, A36, and A73. The noncognate tRNAs are missing a sufficient number of recognition nucleotides or have a structure imcompatible for the formation of a complex with phenylalanine-tRNA ligase); Saccharomyces cerevisiae [Sampson 1992]
- ATP + L-phenylalanine + tRNAPhe -> AMP + diphosphate + L-phenylalanyl-tRNAPhe (heterologous aminoacylation of tRNA with high selectivity for archaebacterial tRNA); Methanosarcina barkeri [Rauhut 1984b]
- ATP + L-phenylalanine + tRNAPhe -> AMP + diphosphate + L-phenylalanyl-tRNAPhe (mutant tRNAs with substitutions at position 16, 17, 19, or 20 (in the D loop), 34-36 (in the anticodon loop), 26, 44 (at the top of the anticodon stem), 56 (in the T loop), 73 (in the acceptor end) and at the base pairs 10*25 (in the D stem), 27*43 and 28*42 (in the anticodon). Nucleotide 20 and some tertiary nucleotides, including the conserved G19*C56 base pair, are proposed to participate in stabilization of the precise tRNA conformation required for efficient aminoacylation); Thermus thermophilus [Moor 1995]
- ATP + L-phenylalanine + tRNAPhe -> AMP + diphosphate + L-phenylalanyl-tRNAPhe (natural noncognate amino acids are not transferred to tRNAPhe-C-C-A or tRNAPhe-C-C-A-(3'-NH2)); Methanosarcina barkeri, Phaseolus vulgaris [Rauhut 1985a, Rauhut 1985c]
- ATP + L-phenylalanine + tRNAPhe -> AMP + diphosphate + L-phenylalanyl-tRNAPhe (recognition of phenylalanyl-adenylate and substrate binding structure, docking model, overview. Formation of the PheRS-tRNAPhe complex in human mitochondria must be accompanied by considerable rearrangement, i.e. hinge-type rotation through about 160degree, of the anticodon binding domain upon tRNA binding, overview); Homo sapiens [Klipcan 2008]
- ATP + L-phenylalanine + tRNAPhe -> AMP + diphosphate + L-phenylalanyl-tRNAPhe (structure-activity relationship, overview); Staphylococcus haemolyticus [Evdokimov 2008]
- ATP + L-phenylalanine + tRNAPhe -> AMP + diphosphate + L-phenylalanyl-tRNAPhe (tRNAs from E. coli and bean chloroplast are not aminoacylated); Phaseolus vulgaris [Rauhut 1984a]
- ATP + L-phenylalanine + tRNAPhe -> AMP + diphosphate + L-phenylalanyl-tRNAPhe (the N-terminal coiled-coil structure of the alpha-subunit is involved in the binding of cognate tRNAPhe); Homo sapiens [Moor 2002]
- ATP + L-phenylalanine + tRNAPhe -> AMP + diphosphate + L-phenylalanyl-tRNAPhe (the recognition of Phe through a mixture of van der Waals interactions and hydrogen bonds); Thermus thermophilus [Reshetnikova 1999]
- ATP + L-phenylalanine + tRNAPhe -> AMP + diphosphate + L-phenylalanyl-tRNAPhe (two-step reaction, the first step, formation of phenylalanyl-adenylate intermediate, proceeds also within crystals, where the intermediate is bound to the active site involving neighbouring residues Phe258 and Phe260); Thermus thermophilus [Fishman 2001]
- ATP + L-phenylalanine + tRNAPhe -> AMP + diphosphate + L-phenylalanyl-tRNAPhe (various mutant transcripts of phenylalanine tRNA prepared by an in vitro transcription system are examined. The results indicated that anticodon nucleotides G34, A35 and A36, discriminator base A73 and G20 in the variable pocket are base-specifically recognized by the enzyme); Aeropyrum pernix, Aeropyrum pernix DSM 11879 [Tsuchiya 2007]
- ATP + L-phenylalanine + tRNAPhe -> AMP + diphosphate + L-phenylalanyl-tRNAPhe (wild-type tRNAPhe substrate, enzyme interacts with the 3'-end of tRNAPhe); Thermus thermophilus [Vasil'eva 2000]
- ATP + L-phenylalanine + tRNAPhe <=> AMP + diphosphate + L-phenylalanyl-tRNAPhe (reaction intermediate aminacyl-AMP stucture); Thermus thermophilus [Kekenes-Huskey 2003]
- ATP + L-phenylalanine + tRNAPhe => AMP + diphosphate + L-phenylalanyl-tRNAPhe (tRNA substrates from Thermus thermophilus, isoacceptor I, and from Escherichia coli, yeast and human); Thermus thermophilus, Thermus thermophilus HB8 / ATCC 27634 / DSM 579 [Stepanov 1998]
- ATP + L-phenylalanine + tRNAPhe => AMP + diphosphate + L-phenylalanyl-tRNAPhe (tRNAPhe substrate from Escherichia coli, two-step reaction, the first step, formation of the aminoacyl-adenylate, is reversible, the second, transfer of the activated amino acid to the tRNA, is not); Homo sapiens [Bullard 1999]
- ATP + L-phenylalanine + tRNAPhe-s6 G76 -> AMP + diphosphate + L-phenylalanyl-tRNAPhe-s6 G76 (tRNAPhe variant, 370fold reduced activity compared to wild-type tRNAPhe); Thermus thermophilus [Vasil'eva 2000]
- ATP + L-tryptophan + tRNAPhe -> AMP + diphosphate + L-tryptophanyl-tRNAPhe; Saccharomyces cerevisiae [Kwon 2015]
- ATP + L-Tyr + tRNAPhe -> AMP + diphosphate + L-tyrosyl-tRNAPhe (cytosolic PheRS contains an editing site, which upon disruption abolishes both cis and trans editing of Tyr-tRNAPhe. Wild-type mitochondrial PheRS lacks cis and trans editing and can synthesisze Tyr-tRNAPhe); Saccharomyces cerevisiae [Roy 2005]
- ATP + L-tyrosine + tRNAPhe -> AMP + diphosphate + L-tyrosyl-tRNAPhe; Escherichia coli, Homo sapiens, Saccharomyces cerevisiae [Reynolds 2010]
- ATP + L-tyrosine + tRNAPhe -> AMP + diphosphate + L-tyrosyl-tRNAPhe (0.089% activity compared to L-phenylalanine); Homo sapiens [Moor 2011]
- GTP + L-phenylalanine + tRNAPhe -> GMP + diphosphate + L-phenylalanyl-tRNAPhe (40fold lower activity compared to ATP); Saccharolobus solfataricus [Lombardo 2002]
- N6-methyladenosine 5'-triphosphate + L-phenylalanine + tRNAPhe -> N6-methyladenosine 5'-monophosphate + diphosphate + L-phenylalanyl-tRNAPhe; Methanosarcina barkeri [Rauhut 1984b]

Cofactors:
- ATP; Thermus thermophilus, Staphylococcus aureus, Haemophilus influenzae, Escherichia coli, Streptococcus pneumoniae, Moraxella catarrhalis, Homo sapiens, Methanobacterium thermoautotrophicus, Azotobacter vinelandii, Thermococcus kodakarensis, Pyrococcus horikoshii, Burkholderia pseudomallei, Lactobacillus amylovorus, Staphylococcus haemolyticus, Saccharomyces cerevisiae, Bombyx mori, Cricetulus griseus, Methanocaldococcus jannaschii, Pseudomonas aeruginosa [Fishman 2001, Beyer 2004, Rodova 1999, Moor 2003, Vasil'eva 2000, Ivanov 2000, Stepanov 1998, Das 1999, Page 2003, Datta 2002, Shiraki 2003, Lechler 1998, Reshetnikova 1999, Kekenes-Huskey 2003, Moor 2002, Levin 2007, Moor 2006, Roy 2006, Kodama 2006, Sasaki 2006, Ling 2007, Barrett 2008, Targoff 2008, Jakava-Viljanen 2008, Evdokimov 2008]
- ATP; further papers [Oki 2008, Klipcan 2008, Finarov 2009, Vasileva 2009, Montgomery 2009, Yadavalli 2009, Reynolds 2010, Finarov 2010, Teramoto 2010, Almalki 2014, Moor 2011, Kwon 2015, Popp 2015, Gan 2017, Hu 2015, Abibi 2014, Moghal 2016, Teramoto 2016, Kartvelishvili 2016, Kartvelishvili 2017]
- ATP (a 15fold excess is required for optimal activity); Staphylococcus aureus [Savopoulos 2001]
- ATP (mitochondrial isozyme, high concentration is required for maximal activity); Homo sapiens [Bullard 1999]
- ATP (not dependent on); Saccharolobus solfataricus [Lombardo 2002]
- GTP (40fold lower activity than with ATP); Saccharolobus solfataricus [Lombardo 2002]

Metals and ions:
- enzyme metal binding site structure, overview; Staphylococcus haemolyticus [Evdokimov 2008]
- Cd2+ (can substitute for Zn2+ in diadenosine 5',5'''-P1,P4-tetraphosphate synthesis); Ovis aries [Brevet 1982]
- Iron (regulatory function in mutant strain UA22); Azotobacter vinelandii [Page 2003]
- KCl (optimal concentration is 10 mM); Phaseolus vulgaris [Rauhut 1984a]
- Mg2+; Homo sapiens, Thermus thermophilus, Escherichia coli, Pyrococcus horikoshii, Burkholderia pseudomallei, Lactobacillus amylovorus, Staphylococcus haemolyticus [Levin 2007, Moor 2006, Roy 2006, Kodama 2006, Sasaki 2006, Ling 2007, Barrett 2008, Targoff 2008, Jakava-Viljanen 2008, Evdokimov 2008, Oki 2008, Klipcan 2008]
- Mg2+ (both MgP2O7- and Mg2P2O7 participate in the pyrophosphorolysis of the aminoacyl adenylate); Phaseolus vulgaris [Rauhut 1984a]
- Mg2+ (optimal at 5-10 mM, required, stimulates 2-4fold the second reaction step, the ester bond formation between the 2'-hydroxyl group of the 3'-terminal adenosine base of the tRNA and the carboxylic acid function of phenylalanine); Homo sapiens [Bullard 1999]
- Mg2+ (optimal concentration is 20 mM); Phaseolus vulgaris [Rauhut 1984a]
- Mg2+ (required); Bombyx mori [Teramoto 2010]
- Mg2+ (requires three Mg2+ in activation reaction (including the one in Mg2+)); Escherichia coli [Airas 1996]
- Mg2+ (the catalytically significant dissociation constant of MgATP and MgP2O7- and their Michaelis-Menten constants vary considerably as a function of the concentration of Mg2+); Escherichia coli [Pimmer 1979]
- Mn2+ (not bound to the active site, located at the interface of alpha and beta subunits); Thermus thermophilus [Fishman 2001]
- spermine (optimal at 1 mM, stimulates 2-4fold the second reaction step, the ester bond formation between the 2'-hydroxyl group of the 3'-terminal adenosine base of the tRNA and the carboxylic acid function of phenylalanine); Homo sapiens [Bullard 1999]
- Zn2+ (influence of Zn2+ on partial reactions of diadenosine 5',5'''-P1,P4-tetraphosphate synthesis); Escherichia coli [Goerlich 1984]
- Zn2+ (inhibition of tRNAPhe aminoacylation); Escherichia coli, Saccharomyces cerevisiae [Plateau 1981]
- Zn2+ (maximal stimulation of 50fold to 100fold at 0.05 mM ZnCl2); Ovis aries [Brevet 1982]
- Zn2+ (required for conversion of ATP into diadenosine 5',5'''-P1,P4-tetraphosphate); Escherichia coli, Saccharomyces cerevisiae, Ovis aries [Plateau 1981, Brevet 1982]

Activators (+):
- the activity of the recombinant enzyme is not affected by L-phenylalanine; Azotobacter vinelandii [Page 2003]
- the rate of overcharging of the tRNAPhe is dependenton the buffer system used; Thermus thermophilus [Stepanov 1998]
- DTT (activates); Escherichia coli [Kodama 2006]
- elongation factor 1alpha (interaction enhances the activity); Saccharolobus solfataricus [Lombardo 2002]

References:
[Airas 1996] Airas, R.K. Differences in the magnesium dependences of the class I and class II aminoacyl-tRNA synthetases from Escherichia coli (1996), Eur. J. Biochem., 240, 223-231.
[Stepanov 1992] Stepanov, V.G.; Moor, N.A.; Ankilova, V.N.; Lavrik, O.I. Phenylalanyl-tRNA synthetase from Thermus thermophilus can attach two molecules of phenylalanine to tRNAPhe (1992), FEBS Lett., 311, 192-194.
[Moor 1995] Moor, N.A.; Ankilova, V.N.; Lavrik, O.I. Recognition of tRNAPhe by phenylalanyl-tRNA synthetase of Thermus thermophilus (1995), Eur. J. Biochem., 234, 897-902.
[Nazarenko 1992] Nazarenko, I.A.; Peterson, E.T.; Zakharova, O.D.; Lavrik, O.I.; Uhlenbeck, O.C. Recognition nucleotides for human phenylalanyl-tRNA synthetase (1992), Nucleic Acids Res., 20, 475-478.
[Sampson 1992] Sampson, J.R.; Behlen, L.S.; DiRenzo, A.B.; Uhlenbeck, O.C. Recognition of yeast tRNAPhe by its cognate yeast phenylalanyl-tRNA synthetase: An analysis of specificity (1992), Biochemistry, 31, 4161-4167.
[Freist 1996] Freist, W.; Sternbach, H.; Cramer, F. Phenylalanyl-tRNA synthetase from yeast and its discrimination of 19 amino acids in aminoacylation of tRNAPhe-C-C-A and tRNAPhe-C-C-A(3'NH2) (1996), Eur. J. Biochem., 240, 526-531.
[Pimmer 1979] Pimmer, J.; Holler, E. Mechanism of phenylalanyl-tRNA synthetase of Escherichia coli K 10. Modulation of catalytic properties by magnesium (1979), Biochemistry, 18, 3714-3723.
[Plateau 1981] Plateau, P.; Mayaux, J.F.; Blanquet, S. Zinc(II)-dependent synthesis of diadenosine 5',5'''-P1,P4-tetraphosphate by Escherichia coli and yeast phenylalanyl transfer ribonucleic acid synthetases (1981), Biochemistry, 20, 4654-4662.
[Gabius 1982a] Gabius, H.J.; Cramer, F. Purification and subunit structure of phenylalanyl-tRNA synthetase from hen liver mitochondria (1982), Biochem. Biophys. Res. Commun., 106, 325-330.
[Brevet 1982] Brevet, A.; Plateau, A.; Cirakoglu, B.; Pailliez, J.P.; Blanquet, S. Zinc-dependent synthesis of 5',5'-diadenosine tetraphosphate by sheep liver lysyl- and phenylalanyl-tRNA synthetases (1982), J. Biol. Chem., 257, 14613-14615.
[Gabius 1982b] Gabius, H.J.; Freist, W.; Cramer, F. Phenylalanyl-tRNA synthetases from hen liver cytoplasm and mitochondria, yeast cytoplasm and mitochondria, and from Escherichia coli: substrate specificity relationship with regard to ATP analogs (1982), Hoppe-Seyler's Z. Physiol. Chem., 363, 1241-1246.
[Gabius 1982c] Gabius, H.J.; Cramer, F. Phenylalanyl-tRNA synthetases from cytoplasm and mitochondria of yeast and hen liver: comparison of their structural and catalytic properties (1982), Hoppe-Seyler's Z. Physiol. Chem., 363, 1473-1481.
[Gabius 1983a] Gabius, H-J.; von der Haar, F.; Cramer, F. Evolutionary aspects of accuracy of phenylalanyl-tRNA synthetase. A comparative study with enzymes from Escherichia coli, Saccharomyces cerevisiae, Neurospora crassa, and turkey liver using phenylalanine (1983), Biochemistry, 22, 2331-2339.
[Gabius 1983b] Gabius, H.J.; Engelhardt, R.; Piel, N.; Sternbach, H.; Cramer, F. Phenylalanyl-tRNA synthetase from yeast cytoplasm and mitochondria. The presence of a carbohydrate moiety in the mitochondrial enzyme and immunological evidence for structural relationship (1983), Biochim. Biophys. Acta, 743, 451-454.
[Goerlich 1984] Goerlich, O.; Holler, E. Phenylalanyl-tRNA synthetase of Escherichia coli K10. Effects of zinc(II) on partial reactions of diadenosine 5',5'''-P1,P4-tetraphosphate synthesis. Conformation, and protein aggregation (1984), Biochemistry, 23, 182-190.
[Ducruix 1983] Ducruix, A.; Hounwanou, N.; Reinbolt, J.; Boulanger, Y.; Blanquet, S. Purification and reversible subunit dissociation of overproduced Escherichia coli phenylalanyl-tRNA synthetase (1983), Biochim. Biophys. Acta, 741, 244-250.
[Rauhut 1984a] Rauhut, R.; Gabius, H.J.; Cramer, F. Purification and properties of phenylalanyl-tRNA synthetase from a higher plant (Phaseolus vulgaris) (1984), Hoppe-Seyler's Z. Physiol. Chem., 365, 289-296.
[Rauhut 1984b] Rauhut, R.; Gabius, H.J.; Kuhn, W.; Cramer, F. Phenylalanyl-tRNA synthetase from the archaebacterium Methanosarcina barkeri (1984), J. Biol. Chem., 259, 6340-6345.
[Rauhut 1985a] Rauhut, R.; Gabius, H.J.; Engelhard, R.; Cramer, F. Archaebacterial phenylalanyl-tRNA synthetase. Accuracy of the phenylalanyl-tRNA synthetase from the archaebacterium Methanosarcina barkeri. Zn(II)-dependent synthesis of diadenosine 5',5'''-tetraphosphate, and immunological relationship of phenylalanyl-tRNA synthetases from different urkingdoms (1985), J. Biol. Chem., 260, 182-187.
[Rauhut 1985b] Rauhut, R.; Gabius, H.J.; Cramer, F. Striking differences of physical properties for two different phenylalanyl-tRNA synthetases in Cyanophora paradoxa (1985), FEMS Microbiol. Lett., 27, 175-177.
[Rauhut 1985c] Rauhut, R.; Gabius, H.J.; Cramer, F. Evolutionary aspects of accuracy of phenylalanyl-tRNA synthetase. Accuracy of the cytoplasmic and chloroplastic enzymes of a higher plant (Phaseulos vulgaris) (1985), Biochemistry, 24, 4052-4057.
[Khodyreva 1985] Khodyreva, S.N.; Moor, N.A.; Ankilova, V.N.; Lavrik, O.I. Phenylalanyl-tRNA synthetase from E. coli MRE-600: analysis of the active site distribution on the enzyme subunit by affinity labelling (1985), Biochim. Biophys. Acta, 830, 206-212.
[Rauhut 1986a] Rauhut, R.; Gabius, H.J.; Cramer, F. Phenylalanyl-tRNA synthetase from chloroplast of a higher plant (Phaseolus vulgaris). Purification and comparison of its structural, functional, and immunological properties with those of the enzymes from the corresponding cytoplasm, the cyanobacterium Anacystis nidulans, and the photosynthetic green sulfur bacterium Chlorobium limicola (1986), J. Biol. Chem., 261, 2799-2803.
[Konrad 1977] Konrad, I.; Röschenthaler, R. Inhibition of phenylalanine tRNA synthetase from Bacillus subtilis by ochratoxin A (1977), FEBS Lett., 83, 341-347.
[Fishman 2001] Fishman, R.; Ankilova, V.; Moor, N.; Safro, M. Structure at 2.6 A resolution of phenylalanyl-tRNA synthetase complexed with phenylalanyl-adenylate in the presence of manganese (2001), Acta Crystallogr. Sect. D, 57, 1534-1544.
[Beyer 2004] Beyer, D.; Kroll, H.P.; Endermann, R.; Schiffer, G.; Siegel, S.; Bauser, M.; Pohlmann, J.; Brands, M.; Ziegelbauer, K.; Haebich, D.; Eymann, C.; Brotz-Oesterhelt, H. New class of bacterial phenylalanyl-tRNA synthetase inhibitors with high potency and broad-spectrum activity (2004), Antimicrob. Agents Chemother., 48, 525-532.
[Rodova 1999] Rodova, M.; Ankilova, V.; Safro, M.G. Human phenylalanyl-tRNA synthetase: cloning, characterization of the deduced amino acid sequences in terms of the structural domains and coordinately regulated expression of the alpha and beta subunits in chronic myeloid leukemia cells (1999), Biochem. Biophys. Res. Commun., 255, 765-773.
[Moor 2003] Moor, N.; Lavrik, O.; Favre, A.; Safro, M. Prokaryotic and eukaryotic tetrameric phenylalanyl-tRNA synthetases display conservation of the binding mode of the tRNAPhe CCA end (2003), Biochemistry, 42, 10697-10708.
[Vasil'eva 2000] Vasil'eva, I.A.; Ankilova, V.N.; Lavrik, O.I.; Moor, N.A. Interaction of T. thermophilus phenylalanyl-tRNA synthetase with the 3'-terminal nucleotide of tRNAPhe (2000), Biochemistry, 65, 1157-1166.
[Ivanov 2000] Ivanov, K.A.; Moor, N.A.; Ankilova, V.N.; Lavrik, O.I. Phenylalanyl-tRNA synthetase interacts with DNA: studies on activity using deoxyribooligonucleotides (2000), Biochemistry (Moscow), 65, 436-441.
[Stepanov 1998] Stepanov, V.G.; Moor, N.A.; Ankilova, V.N.; Vasil'eva, I.A.; Sukhanova, M.V.; Lavrik, O.I. A peculiarity of the reaction of tRNA aminoacylation catalyzed by phenylalanyl-tRNA synthetase from the extreme thermophile Thermus thermophilus (1998), Biochim. Biophys. Acta, 1386, 1-15.
[Lombardo 2002] Lombardo, B.; Raimo, G.; Bocchini, V. Molecular and functional properties of an archaeal phenylalanyl-tRNA synthetase from the hyperthermophile Sulfolobus solfataricus (2002), Biochim. Biophys. Acta, 1596, 246-252.
[Das 1999] Das, R.; Vothknecht, U.C. Phenylalanyl-tRNA synthetase from the archaeon Methanobacterium thermoautotrophicum is an (alphabeta)2 heterotetrameric protein (1999), Biochimie, 81, 1037-1039.
[Page 2003] Page, W.J.; Mehrotra, M.; Vande Woestyne, M.; Tindale, A.E.; Kujat Choy, S.L.; Macyk, A.S.; Leskiw, B.K. Iron-regulated phenylalanyl-tRNA synthetase activity in Azotobacter vinelandii (2003), FEMS Microbiol. Lett., 218, 15-21.
[Datta 2002] Datta, D.; Wang, P.; Carrico, I.S.; Mayo, S.L.; Tirrell, D.A. A designed phenylalanyl-tRNA synthetase variant allows efficient in vivo incorporation of aryl ketone functionality into proteins (2002), J. Am. Chem. Soc., 124, 5652-5653.
[Shiraki 2003] Shiraki, K.; Tsuji, M.; Hashimoto, Y.; Fujimoto, K.; Fujiwara, S.; Takagi, M.; Imanaka, T. Genetic, enzymatic, and structural analyses of phenylalanyl-tRNA synthetase from Thermococcus kodakaraensis KOD1 (2003), J. Biochem., 134, 567-574.
[Lechler 1998] Lechler, A.; Kreutzer, R. The phenylalanyl-tRNA synthetase specifically binds DNA (1998), J. Mol. Biol., 278, 897-901.
[Reshetnikova 1999] Reshetnikova, L.; Moor, N.; Lavrik, O.; Vassylyev, D.G. Crystal structures of phenylalanyl-tRNA synthetase complexed with phenylalanine and a phenylalanyl-adenylate analogue (1999), J. Mol. Biol., 287, 555-568.
[Bullard 1999] Bullard, J.M.; Cai, Y.C.; Demeler, B.; Spremulli, L.L. Expression and characterization of a human mitochondrial phenylalanyl-tRNA synthetase (1999), J. Mol. Biol., 288, 567-577.
[Kekenes-Huskey 2003] Kekenes-Huskey, P.M.; Vaidehi, N.; Floriano, W.B.; Goddard, W.A. Fidelity of Phenylalanyl-tRNA Synthetase in Binding the Natural Amino Acids (2003), J. Phys. Chem. B, 107, 11549-11557.
[Savopoulos 2001] Savopoulos, J.W.; Hibbs, M.; Jones, E.J.; Mensah, L.; Richardson, C.; Fosberry, A.; Downes, R.; Fox, S.G.; Brown, J.R.; Jenkins, O. Identification, cloning, and expression of a functional phenylalanyl-tRNA synthetase (pheRS) from Staphylococcus aureus (2001), Protein Expr. Purif., 21, 470-484.
[Moor 2002] Moor, N.; Linshiz, G.; Safro, M. Cloning and expression of human phenylalanyl-tRNA synthetase in Escherichia coli: comparative study of purified recombinant enzymes (2002), Protein Expr. Purif., 24, 260-267.
[Vasil'eva 2004] Vasil'eva, I.A.; Favre, A.; Lavrik, O.I.; Moor, N.A. Effect of nucleotide replacement in tRNAPhe on positioning of the acceptor end in the complex with phenylalanine-tRNA synthetase (2004), Biochemistry, 69, 154-163.
[Pohlmann 2004] Pohlmann, J. Phenylalanyl-tRNA synthetase as a target for potential new antibacterial agents (2004), Drugs Future, 29, 243-251.
[Roy 2005] Roy, H.; Ling, J.; Alfonzo, J.; Ibba, M. Loss of editing activity during the evolution of mitochondrial phenylalanyl-tRNA synthetase (2005), J. Biol. Chem., 280, 38186-18192.
[Levin 2007] Levin, I.; Kessler, N.; Moor, N.; Klipcan, L.; Koc, E.; Templeton, P.; Spremulli, L.; Safro, M. Purification, crystallization and preliminary X-ray characterization of a human mitochondrial phenylalanyl-tRNA synthetase (2007), Acta Crystallogr. Sect. F, 63, 761-764.
[Moor 2006] Moor, N.; Kotik-Kogan, O.; Tworowski, D.; Sukhanova, M.; Safro, M. The crystal structure of the ternary complex of phenylalanyl-tRNA synthetase with tRNAPhe and a phenylalanyl-adenylate analogue reveals a conformational switch of the CCA end (2006), Biochemistry, 45, 10572-10583.
[Roy 2006] Roy, H.; Ibba, M. Phenylalanyl-tRNA synthetase contains a dispensable RNA-binding domain that contributes to the editing of noncognate aminoacyl-tRNA (2006), Biochemistry, 45, 9156-9162.
[Kodama 2006] Kodama, K.; Fukuzawa, S.; Sakamoto, K.; Nakayama, H.; Kigawa, T.; Yabuki, T.; Matsuda, N.; Shirouzu, M.; Takio, K.; Tachibana, K.; Yokoyama, S. A new protein engineering approach combining chemistry and biology, part I; site-specific incorporation of 4-iodo-L-phenylalanine in vitro by using misacylated suppressor tRNAPhe (2006), Chembiochem, 7, 1577-1581.
[Sasaki 2006] Sasaki, H.M.; Sekine, S.; Sengoku, T.; Fukunaga, R.; Hattori, M.; Utsunomiya, Y.; Kuroishi, C.; Kuramitsu, S.; Shirouzu, M.; Yokoyama, S. Structural and mutational studies of the amino acid-editing domain from archaeal/eukaryal phenylalanyl-tRNA synthetase (2006), Proc. Natl. Acad. Sci. USA, 103, 14744-14749.
[Ling 2007] Ling, J.; Yadavalli, S.S.; Ibba, M. Phenylalanyl-tRNA synthetase editing defects result in efficient mistranslation of phenylalanine codons as tyrosine (2007), RNA, 13, 1881-1886.
[Barrett 2008] Barrett, A.R.; Kang, Y.; Inamasu, K.S.; Son, M.S.; Vukovich, J.M.; Hoang, T.T. Genetic tools for allelic replacement in Burkholderia species (2008), Appl. Environ. Microbiol., 74, 4498-4508.
[Targoff 2008] Targoff, I.N. Autoantibodies and their significance in myositis (2008), Curr. Rheumatol. Rep., 10, 333-340.
[Jakava-Viljanen 2008] Jakava-Viljanen, M.; Murros, A.; Palva, A.; Bjoerkroth, K.J. Lactobacillus sobrius Konstantinov et al. 2006 is a later synonym of Lactobacillus amylovorus Nakamura 1981 (2008), Int. J. Syst. Evol. Microbiol., 58, 910-913.
[Evdokimov 2008] Evdokimov, A.G.; Mekel, M.; Hutchings, K.; Narasimhan, L.; Holler, T.; McGrath, T.; Beattie, B.; Fauman, E.; Yan, C.; Heaslet, H.; Walter, R.; Finzel, B.; Ohren, J.; McConnell, P.; Braden, T.; Sun, F.; Spessard, C.; Banotai, C.; Al-Kassim, L.; Ma, W.; Wengender, P.; Kole, D.; Garceau, N.; Toogood, P.; Liu, J. Rational protein engineering in action: The first crystal structure of a phenylalanine tRNA synthetase from Staphylococcus haemolyticus (2008), J. Struct. Biol., 162, 152-169.
[Oki 2008] Oki, K.; Sakamoto, K.; Kobayashi, T.; Sasaki, H.M.; Yokoyama, S. Transplantation of a tyrosine editing domain into a tyrosyl-tRNA synthetase variant enhances its specificity for a tyrosine analog (2008), Proc. Natl. Acad. Sci. USA, 105, 13298-13303.
[Klipcan 2008] Klipcan, L.; Levin, I.; Kessler, N.; Moor, N.; Finarov, I.; Safro, M. The tRNA-induced conformational activation of human mitochondrial phenylalanyl-tRNA synthetase (2008), Structure, 16, 1095-1104.
[Finarov 2009] Finarov, I.; Moor, N.; Kessler, N.; Safro, M. Crystallization and X-ray analysis of human cytoplasmic phenylalanyl-tRNA synthetase (2009), Acta Crystallogr. Sect. F, 65, 93-97.
[Vasileva 2009] Vasileva, I.A.; Semenova, E.A.; Moor, N.A. Interaction of human phenylalanyl-tRNA synthetase with specific tRNA according to thiophosphate footprinting (2009), Biochemistry (Moscow), 74, 175-185.
[Montgomery 2009] Montgomery, J.I.; Toogood, P.L.; Hutchings, K.M.; Liu, J.; Narasimhan, L.; Braden, T.; Dermyer, M.R.; Kulynych, A.D.; Smith, Y.D.; Warmus, J.S.; Taylor, C. Discovery and SAR of benzyl phenyl ethers as inhibitors of bacterial phenylalanyl-tRNA synthetase (2009), Bioorg. Med. Chem. Lett., 19, 665-669.
[Yadavalli 2009] Yadavalli, S.S.; Klipcan, L.; Zozulya, A.; Banerjee, R.; Svergun, D.; Safro, M.; Ibba, M. Large-scale movement of functional domains facilitates aminoacylation by human mitochondrial phenylalanyl-tRNA synthetase (2009), FEBS Lett., 583, 3204-3208.
[Reynolds 2010] Reynolds, N.M.; Ling, J.; Roy, H.; Banerjee, R.; Repasky, S.E.; Hamel, P.; Ibba, M. Cell-specific differences in the requirements for translation quality control (2010), Proc. Natl. Acad. Sci. USA, 107, 4063-4068.
[Finarov 2010] Finarov, I.; Moor, N.; Kessler, N.; Klipcan, L.; Safro, M.G. Structure of human cytosolic phenylalanyl-tRNA synthetase: evidence for kingdom-specific design of the active sites and tRNA binding patterns (2010), Structure, 18, 343-353.
[Teramoto 2010] Teramoto, H.; Kojima, K. Cloning of Bombyx mori phenylalanyl-tRNA synthetase and the generation of its mutant with relaxed amino acid specificity (2010), J. Insect Biotechnol. Sericol., 79, 53-65.
[Rauhut 1986b] Rauhut, R.; Gabius, H.-J.; Cramer, F. Aminoacylation in Sulfolobus acidocaldarius and in methanogenic and halophilic archaebacteria (1986), FEMS Microbiol. Lett., 33, 43-46.
[Almalki 2014] Almalki, A.; Alston, C.L.; Parker, A.; Simonic, I.; Mehta, S.G.; He, L.; Reza, M.; Oliveira, J.M.; Lightowlers, R.N.; McFarland, R.; Taylor, R.W.; Chrzanowska-Lightowlers, Z.M. Mutation of the human mitochondrial phenylalanine-tRNA synthetase causes infantile-onset epilepsy and cytochrome c oxidase deficiency (2014), Biochim. Biophys. Acta, 1842, 56-64.
[Moor 2011] Moor, N.; Klipcan, L.; Safro, M.G. Bacterial and eukaryotic phenylalanyl-tRNA synthetases catalyze misaminoacylation of tRNAPhe with 3,4-dihydroxy-L-phenylalanine (2011), Chem. Biol., 18, 1221-1229.
[Tsuchiya 2007] Tsuchiya, W.; Kimura, M.; Hasegawa, T. Determination of phenylalanine tRNA recognition sites by phenylalanyl-tRNA synthetase from hyperthermophilic archaeon, Aeropyrum pernix K1 (2007), Nucleic Acids Symp. Ser., 2007, 367-368.
[Kwon 2015] Kwon, I.; Lim, S.I. Tailoring the substrate specificity of yeast phenylalanyl-tRNA synthetase toward a phenylalanine analog using multiple-site-specific incorporation (2015), ACS Synth. Biol., 4, 634-643 .
[Popp 2015] Popp, O.; Larraillet, V.; Kettenberger, H.; Gorr, I.H.; Hilger, M.; Lipsmeier, F.; Zeck, A.; Beaucamp, N. Molecular polygamy The promiscuity of L-phenylalanyl-tRNA-synthetase triggers misincorporation of meta- and ortho-tyrosine in monoclonal antibodies expressed by Chinese hamster ovary cells (2015), Biotechnol. Bioeng., 112, 1187-1199 .
[Gan 2017] Gan, R.; Perez, J.G.; Carlson, E.D.; Ntai, I.; Isaacs, F.J.; Kelleher, N.L.; Jewett, M.C. Translation system engineering in Escherichia coli enhances non-canonical amino acid incorporation into proteins (2017), Biotechnol. Bioeng., 114, 1074-1086 .
[Hu 2015] Hu, Y.; Palmer, S.; Munoz, H.; Bullard, J. High throughput screen identifies natural product inhibitor of phenylalanyl-tRNA synthetase from Pseudomonas aeruginosa and Streptococcus pneumoniae (2015), Curr. Drug Discov. Technol., 11, 279-292 .
[Abibi 2014] Abibi, A.; Ferguson, A.D.; Fleming, P.R.; Gao, N.; Hajec, L.I.; Hu, J.; Laganas, V.A.; McKinney, D.C.; McLeod, S.M.; Prince, D.B.; Shapiro, A.B.; Buurman, E.T. The role of a novel auxiliary pocket in bacterial phenylalanyl-tRNA synthetase druggability (2014), J. Biol. Chem., 289, 21651-21662 .
[Moghal 2016] Moghal, A.; Hwang, L.; Faull, K.; Ibba, M. Multiple quality control pathways limit non-protein amino acid use by yeast cytoplasmic phenylalanyl-tRNA synthetase (2016), J. Biol. Chem., 291, 15796-15805 .
[Teramoto 2016] Teramoto, H.; Kojima, K. Inhibitory effects on silk fibroin production by the expression of phenylalanyl-tRNA synthetase mutants in posterior silk glands of Bombyx mori (2016), J. Insect Biotechnol. Sericol., 85, 31-37 .
[Kartvelishvili 2016] Kartvelishvili, E.; Peretz, M.; Tworowski, D.; Moor, N.; Safro, M. Chimeric human mitochondrial PheRS exhibits editing activity to discriminate nonprotein amino acids (2016), Protein Sci., 25, 618-626 .
[Kartvelishvili 2017] Kartvelishvili, E.; Tworowski, D.; Vernon, H.; Moor, N.; Wang, J.; Wong, L.J.; Chrzanowska-Lightowlers, Z.; Safro, M. Kinetic and structural changes in HsmtPheRS, induced by pathogenic mutations in human FARS2 (2017), Protein Sci., 26, 1505-1516 .